Regulon: ModE3 regulon
Organism: Bordetella bronchiseptica RB50
Source: RegPrecise 3
Regulator type: Transcription factor
Size: 4 genes in 2 operons
Method: comparative genomics reconstruction; positions are relative to the first gene's start codon
Biological process: Tungsten homeostasis
Effector: Tungsten
Regulator family: ModE
Regulator locus tag: BB2126
Regulog: ModE3 - Alcaligenaceae

Regulated operons:
- tupA-tupC-tupB. Site: CTATGCAATTCGTTTCATAT at -81 (score 6.1). Genes: tupA (BB2127): Tungstate ABC-type transporter, permease protein; tupC (BB2128): Tungstate ABC-type transporter, ATP-binding protein; tupB (BB2129): Tungstate ABC-type transporter, substrate-binding protein.
- modE3. Site: ATATGAAACGAATTGCATAG at -100 (score 6.1). Genes: modE3 (BB2126): Molybdate-responsive transcriptional regulator ModE.
